HTCS_Ogl-2 regulon
Bacteroides thetaiotaomicron VPI-5482, RegPrecise 3

Biological process: O-glycans utilization
Effector: O-glycans
Regulator family: [Other]
Regulator locus tag: BT4137
Regulog: HTCS_Ogl-2 - Bacteroidaceae
Regulator type: Transcription factor
Regulation mode: activator
Size: 5 genes in 2 operons
Method: comparative genomics reconstruction; positions are relative to the first gene's start codon

Regulated operons:
- fucO. Site: ATTAGTGATTTTTGAAA-(4)-ATTAGTGATTTTTGAAA at -292 (score 12.3). Genes: fucO (BT4136): Alpha-L-fucosidase 1.
- susC_Ogl-3-susD_Ogl-3-chiB-chiC. Site: ATTCATGCTTATTGAAA-(4)-AAGAATGAATTGTTAAC at -120 (score 12.3). Genes: susC_Ogl-3 (BT4135): TonB-dependent outer membrane transporter of O-glycans oligomers; susD_Ogl-3 (BT4134): Outer membrane polysaccharide binding protein for O-glycans oligomers; chiB (BT4133): Putative chitobiase; chiC (BT4132): Putative chitobiase.
